Relations of Homo sapiens IFT70B in Comparative Toxicogenomics Database, through Pathway Commons
Gene-to-gene relations here were derived automatically, often by joining two papers through a shared chemical. They need not mean that one gene acts on the other.

IFT70B has its expression controlled by INS [PMID 28628672].
IFT70B is affected by (-)-epigallocatechin 3-gallate [PMID 22079256]; 2,3,7,8-tetrachlorodibenzodioxine [PMID 20106945, 21632981, 32109520]; 3-isobutyl-1-methyl-7H-xanthine [PMID 28628672]; Delta(9)-tetrahydrocannabinol [PMID 29691375]; N(alpha)-methyl-L-tryptophan [PMID 31054353]; aflatoxin B1 [PMID 27153756]; aflatoxin M1 [PMID 30928695]; aristolochic acid A [PMID 33212167]; avobenzone [PMID 31016361]; benzo[a]pyrene [PMID 27901495]; bisphenol A [PMID 28628672]; cisplatin [PMID 27392435]; clothianidin [PMID 31626844]; copper(II) sulfate [PMID 19549813]; cyclosporin A [PMID 20106945, 21632981]; dexamethasone [PMID 28628672]; ethyl methanesulfonate [PMID 23649840]; formaldehyde [PMID 20655997]; indometacin [PMID 28628672]; melphalan [PMID 22363485]; methyl methanesulfonate [PMID 23649840]; methylmercury chloride [PMID 28001369]; methylparaben [PMID 31745603]; paracetamol [PMID 29067470, 33387578]; potassium chromate [PMID 22079256].
IFT70B is affected by quercetin [PMID 21632981]; quinolin-8-ol [PMID 21632981]; sunitinib [PMID 31533062]; urethane [PMID 28818685]; valproic acid [PMID 19136453, 23179753, 29154799]; vorinostat [PMID 27188386].